MNXR106885: L-proline:quinone oxidoreductase

Reaction: (S)-1-pyrroline-5-carboxylate (MNXM1105060) + a quinol (MNXM4100) = L-proline (MNXM114) + Quinone (MNXM1776)
Not balanced or not checked.
Compounds:
- (S)-1-pyrroline-5-carboxylate (MNXM1105060; chebi:17388), C5H6NO2, charge -1, SMILES O=C([O-])[C@@H]1CCC=N1
- a quinol (MNXM4100; metacycM:Reduced-Quinones), C6H2O2*4, charge 0, SMILES [*]C1=C([*])C(O)=C([*])C([*])=C1O
- L-proline (MNXM114; chebi:60039), C5H9NO2, charge 0, SMILES O=C([O-])[C@@H]1CCC[NH2+]1
- Quinone (MNXM1776; keggC:C15602)
EC numbers: 1.5.5.2 (proline dehydrogenase)

The same reaction in each source database:
- KEGG R01253 (L-proline:quinone oxidoreductase): L-Proline + Quinone <=> (S)-1-Pyrroline-5-carboxylate + Hydroquinone
